# CLCN3
Type: protein
Organism: Homo sapiens
Identifier: P51790
Protein name: H(+)/Cl(-) exchange transporter 3

Curated causal relations that act on it:
1. CAMK2A (Calcium/calmodulin-dependent protein kinase type II subunit alpha) up-regulates the activity of CLCN3 by phosphorylation at Ser109 (ERHRRINsKKKESAW).
  Evidence (PMID 14754994): Identification of an N-terminal amino acid of the CLC-3 chloride channel critical in phosphorylation-dependent activation of a CaMKII-activated chloride current The N-terminus of CLC-3, which contains a CaMKII consensus sequence, was phosphorylated by CaMKII in vitro, and mutation of the serine at position 109 (S109A) abolished the CaMKII-dependent Cl(-) conductance, indicating that this residue is important in the gating of CLC-3 at the plasma membrane.
2. TFE3 (Transcription factor E3) increases the expression of CLCN3 by transcriptional regulation (indirect).
  Evidence (PMID 24448649): Overexpression of TFE3 in ARPE-19 cells increased the mRNA abundance of 16 of the 17 genes tested, including those encoding several subunits of the v-ATPase (ATP6V0B1, ATP6V0D1, ATP6V0D2, and ATP6V1C1), lysosomal transmembrane proteins (CD63, CLCN7, CLCN3, LAMP1, and MCOLN1), and lysosomal hydrolases (GAA, GBA, GLA, CTSA, CTSD, CTSF, CTSS, and HEXA) (Fig. 5A). Western blotting confirmed the increase in several lysosomal proteins including LAMP1, RagC (encoded by RRAGC), cathepsin D (encoded by CTSD), and ATP6V1C1 in TFE3-overexpressing cells (fig. S5A).